MNXR206468: reaction in the MetaNetX namespace

Reaction: pitavastatin-M3 (MNXM1583023) [side 1] + H(+) (MNXM1) [side 2] + ADP (MNXM40333) [side 2] + phosphate (MNXM9) [side 2] = pitavastatin-M3 (MNXM1583023) [side 2] + ATP (MNXM3) [side 2] + H2O (WATER) [side 2]
Mass and charge balanced. Transport between compartments.
Compounds:
- pitavastatin-M3 (MNXM1583023; vmhM:ptvstm3), C50H42CaF2N2O8, charge 0, SMILES O=C([O-])CC(O)CC(=O)/C=C/C1=C(C2=CC=C(F)C=C2)C2=CC=CC=C2N=C1C1CC1.O=C([O-])CC(O)CC(=O)/C=C/C1=C(C2=CC=C(F)C=C2)C2=CC=CC=C2N=C1C1CC1.[Ca+2]
- H(+) (MNXM1; mnx:PROTON), H, charge 1, SMILES [H+]
- ADP (MNXM40333; chebi:456216), C10H12N5O10P2, charge -3, SMILES NC1=NC=NC2=C1N=CN2[C@@H]1O[C@H](COP(=O)([O-])OP(=O)([O-])[O-])[C@@H](O)[C@H]1O
- phosphate (MNXM9; chebi:43474), HO4P, charge -2, SMILES [H]OP(=O)([O-])[O-]
- ATP (MNXM3; chebi:30616), C10H12N5O13P3, charge -4, SMILES NC1=NC=NC2=C1N=CN2[C@@H]1O[C@H](COP(=O)([O-])OP(=O)([O-])OP(=O)([O-])[O-])[C@@H](O)[C@H]1O
- H2O (WATER; mnx:WATER), H2O, charge 0, SMILES [H]O[H]

The same reaction in each source database:
- VMH PTVSTM3eb: Water [cytosol] + ATP [cytosol] + pitavastatin-M3 [cytosol] => h [cytosol] + ADP [cytosol] + hydrogenphosphate [cytosol] + pitavastatin-M3 [extracellular]
